Reaction: (E)-caffeoyl-CoA + isocitrate(3-) = CoA + 2-[(E)-caffeoyl]-D-threo-isocitrate(3-)
Mass and charge balanced.
Compounds:
- (E)-caffeoyl-CoA (MNXM1369521; chebi:87136), C30H38N7O19P3S, charge -4, SMILES CC(C)(COP(=O)([O-])OP(=O)([O-])OC[C@H]1O[C@@H](N2C=NC3=C2N=CN=C3N)[C@H](O)[C@@H]1OP(=O)([O-])[O-])[C@@H](O)C(=O)NCCC(=O)NCCSC(=O)/C=C/C1=CC=C(O)C(O)=C1
- isocitrate(3-) (MNXM89661; chebi:16087), C6H5O7, charge -3, SMILES O=C([O-])CC(C(=O)[O-])C(O)C(=O)[O-]
- CoA (MNXM727276; chebi:57287), C21H32N7O16P3S, charge -4, SMILES CC(C)(COP(=O)([O-])OP(=O)([O-])OC[C@H]1O[C@@H](N2C=NC3=C2N=CN=C3N)[C@H](O)[C@@H]1OP(=O)([O-])[O-])[C@@H](O)C(=O)NCCC(=O)NCCS
- 2-[(E)-caffeoyl]-D-threo-isocitrate(3-) (MNXM735958; chebi:153067), C15H11O10, charge -3, SMILES O=C([O-])C[C@H](C(=O)[O-])[C@@H](OC(=O)/C=C/C1=CC(O)=C(O)C=C1)C(=O)[O-]

The same reaction in each source database:
- KEGG: Caffeoyl-CoA + Isocitrate <=> CoA + 2-Caffeoylisocitrate

Names: caffeoyl-CoA:isocitrate 3-O-(3,4-dihydroxycinnamoyl)transferase; isocitrate O-dihydroxycinnamoyltransferase
EC numbers: 2.3.1.126 (isocitrate O-dihydroxycinnamoyltransferase)
Source identifiers: KEGG R01946
MetaNetX MNXR147469
